Drug: Nesiritide (USAN/INN)
KEGG drug D05147
Also called: Natrecor (TN)

Properties
- Formula: C143H244N50O42S4
- Exact mass: 3461.7377
- Mol weight: 3464.05
- Type: Peptide
- Sequence: Ser Pro Lys Met Val Gln Gly Ser Gly Cys Phe Gly Arg Lys Met Asp Arg Ile Ser Ser Ser Ser Gly Leu Gly Cys Lys Val Leu Arg Arg His (Disulfide bridge: 10-26)

Efficacy
- Vasodilator, Atrial natriuretic peptide receptor agonist

Targets
- NPR1

Pathways of the targets
- Vascular smooth muscle contraction (hsa04270)

Classification
- Anatomical Therapeutic Chemical (ATC) classification > C CARDIOVASCULAR SYSTEM > C01 CARDIAC THERAPY > C01D VASODILATORS USED IN CARDIAC DISEASES > C01DX Other vasodilators used in cardiac diseases > C01DX19 Nesiritide
- Target-based classification of drugs > Protein kinases > Serine/threonine kinases > Other > NPR1
- New drug approvals in the USA [br08319.html] > New molecular entities and new therapeutic biological products
- New drug approvals in the USA, Europe and Japan [br08328.html] > Approval dates by FDA, EMA and PMDA

Comment
- Recombinant of human B-type natriuretic peptide (BNP)
- Renin-angiotensin system antagonist
- Treatment of congestive heart failure
- ATC code: C01DX19
- Chemical structure group: DG00238

Cross-references
- CAS: 124584-08-3
- PubChem: 47206871
